PHO84 (SGD:S000004592)
Organism: Saccharomyces cerevisiae S288C
Type: Gene Ontology causal activity model

Annotated activities:
- PHO84 has manganese ion transmembrane transporter activity [mutant phenotype: PMID 12923174]
- PHO84 acts in manganese ion transport [mutant phenotype: PMID 12923174]
- PHO84 acts in phosphate ion transport [direct assay, mutant phenotype: PMID 2038328, PMID 7851439]
- PHO84 acts causally upstream of or within detection of phosphate ion [genetic interaction: PMID 12581367]
- PHO84 acts causally upstream of or within GO:7770109 [genetic interaction, mutant phenotype: PMID 42567923]
- PHO84 acts in polyphosphate metabolic process [mutant phenotype: PMID 17804816]
- PHO84 acts in plasma membrane selenite transport [mutant phenotype: PMID 20688911]
- PHO84 has phosphate transmembrane transporter activity [direct assay, mutant phenotype: PMID 2038328, PMID 7851439]
- PHO84 has selenite:proton symporter activity [direct assay, mutant phenotype: PMID 20688911]
- PHO84 has zinc ion binding [automatically integrated combinatorial: PMID 30358795]
Other statements:
- PHO84 (active in fungal-type vacuole lumen) [direct assay: PMID 42567923]
- PHO84 (active in fungal-type vacuole membrane) [direct assay: PMID 42567923]
- PHO84 (active in plasma membrane) [direct assay: PMID 42567923]
- PHO84 (located in endoplasmic reticulum) [high throughput direct assay: PMID 26928762]
- PHO84 (located in fungal-type vacuole) [high throughput direct assay: PMID 26928762]
- PHO84 (located in plasma membrane) [direct assay: PMID 2038328]